HDAC6: innate immunity interactions
Curated in InnateDB. Organism: Homo sapiens.

- ELAVL1 interacts with HDAC6 (physical association). coimmunoprecipitation, epithelial cell, breast adenocarcinoma cell line, PMID 18644987; affinity chromatography technology, PMID 18644987
- ERBB2 interacts with HDAC6 (physical association; ERBB2 rna). coimmunoprecipitation, epithelial cell, breast adenocarcinoma cell line, PMID 18644987